Pathway figure: Reconstructed mathematical model and simulation
Paper: Integrative modeling of FOXO-mediated autophagy in NSCLC: linking cGAS–STING signaling to IL-6 dynamics. Divya Rani, et al. Front Oncol. 2025 Nov 25;15(NA). PMC12685641, F1

Caption: Reconstructed mathematical model and simulation. (a) Reconstructed mathematical model of cGAS–STING/IL-6 pathway promoting autophagy through FOXOs in NSCLC. (b) Simulation of the reconstructed mathematical model to obtain a concentration-versus-time plot at 100s
